Pathway figure: (A–E) Graphical representation of the metabolic flux distribution in the central carbon metabolism at the indicated time points
Paper: Temporal system-level organization of the switch from glycolytic to gluconeogenic operation in yeast. Guillermo G Zampar, et al. Mol Syst Biol. 2013;9:651-651. PMC3693829, Figure 3
Possible Homo sapiens genes, matched automatically to the figure's text: ENO1, ENO4, ENO3, PHKA2, FBP1, SDHD, CS, VCAN, ENO2, TKTL1

Caption: (A–E) Graphical representation of the metabolic flux distribution in the central carbon metabolism at the indicated time points. Reaction names are taken from the model used for the flux variability analysis (). The arrow thickness is related to the average of the maximal and minimal value of the flux through each reaction relative to the growth rate at each time point, as follows: dashed lines for fluxes lower than 0.2 mmol/gDW, for values between 0.2 and 20 mmol/gDW the thickness is proportional to the flux and for fluxes higher than 20 mmol/gDW the thickness increments every 5 mmol/gDW (exact values are provided in ). Reactions that are far from equilibrium (i.e., with a Gibbs-free energy of at least 5 kJ/mol in either direction) are indicated with filled boxes, while empty boxes denote reactions that are close to equilibrium (i.e., with a Gibbs-free energy of at most 5 kJ/mol in both directions). The three main events of the adaptation process are indicated with roman numerals: I, decreased glycolytic flux and production of storage compounds; II, onset of the glyoxylate cycle; III, halting of the PP pathway. (F) Flux ranges through the reactions shown in (A–E). The reactions are grouped according to the pathway to which they belong and each group is separated by solid lines. The pathways, from top to bottom, are alternative carbon metabolism, glycolysis/gluconeogenesis, PP pathway, pyruvate metabolism, TCA/glyoxylate cycle and anaplerosis. The relative fluxes were scaled within each group to fit the interval between −1 and 1, taking into account the maximal and minimal values within each pathway. The maximal and minimal values for the reactions labeled as ‘(m+c)' make reference to the net flux through that reaction in the cytoplasm plus the same reaction in the mitochondria, and the fluxes labeled as ‘Storage' represent the amount of glucose residues being consumed (or produced) by trehalose and glycogen synthesis (or hydrolysis).
